Organism: Haemophilus influenzae
Category: Metabolite Pathway / Drug Action

Summary
Gemifloxacin is a fluoroquinolone antibiotic agent used to treat acute bacterial exacerbation of chronic bronchitis and mild to moderate community-acquired pneumonia caused by susceptible bacteria. Gemifloxacin inhibits DNA gyrase (topoisomerase II) and topoisomerase IV. These proteins prevent supercoiling in bacterial DNA. The inhibition of DNA gyrase (topoisomerase II) and topoisomerase IV causes supercoiling of the bacterial DNA. This prevents DNA replication.

Genes in the diagram
parC, parE

Compounds and other labels in the diagram
Gemifloxacin; Inhibition; Magnesium

References
PMID 29126136, PMID 17139284, PMID 15664487, PMID 11796351, PMID 17296740

Pathway: Gemifloxacin Action Pathway (SMP0126919)